A compound

## Properties
- Formula: H2O(C24H40O20)n

## Reactions
- GDP-mannose + this compound <=> GDP + Glucomannan longer by one mannose unit (R03829, EC 2.4.1.32)

This compound is Glucomannan.
KEGG compound C01810
Also called: Glucomannoglycan

## Comment
- Same as: G11598

## Cross-references
- PubChem: 4934
